EC 2.7.11.14, rhodopsin kinase (SABIO-RK enzyme)
Other names: ATP:rhodopsin phosphotransferase; cone opsin kinase; G-protein-coupled receptor kinase 1; GPCR kinase 1; GRK1; GRK7; opsin kinase; opsin kinase (phosphorylating); rhodopsin kinase (phosphorylating); RK; STK14
Class: Transferases > Transferring phosphorous-containing groups > Protein-serine/threonine kinases

Reactions measured:
- ATP + Rhodopsin <-> ADP + Phosphorhodopsin
- ATP + Iodopsin <-> ADP + Phosphoiodopsin